microRNA: hsa-miR-488-5p
Species: Homo sapiens
Database: DIANA-TarBase

Experimentally supported targets (61):
- MAN2B1 (mannosidase alpha class 2B member 1)
- CDK17 (cyclin dependent kinase 17)
- VAMP3 (vesicle associated membrane protein 3)
- TTLL4 (tubulin tyrosine ligase like 4)
- PRRX1 (paired related homeobox 1)
- COL5A2 (collagen type V alpha 2 chain)
- TNKS2 (tankyrase 2)
- ARL6IP1 (ARL6 interacting reticulophagy regulator 1)
- PI4KA (phosphatidylinositol 4-kinase alpha)
- ACTN4 (actinin alpha 4)
- MAGED1 (MAGE family member D1)
- LRP1 (LDL receptor related protein 1)
- CD81 (CD81 molecule)
- HIVEP2 (HIVEP zinc finger 2)
- TBL1XR1 (TBL1X/Y related 1)
- ETF1 (eukaryotic translation termination factor 1)
- ZNFX1 (zinc finger NFX1-type containing 1)
- FAT1 (FAT atypical cadherin 1)
- MACF1 (microtubule actin crosslinking factor 1)
- CNOT6L (CCR4-NOT transcription complex subunit 6 like)
- PANK3 (pantothenate kinase 3)
- STMP1 (short transmembrane mitochondrial protein 1)
- LOXL2 (lysyl oxidase like 2)
- SPATS2L (spermatogenesis associated serine rich 2 like)
- RNF216 (ring finger protein 216)
- CCNB1 (cyclin B1)
- CAPN15 (calpain 15)
- ARID2 (AT-rich interaction domain 2)
- DEGS1 (delta 4-desaturase, sphingolipid 1)
- CAPNS1 (calpain small subunit 1)
- SERPINB2 (serpin family B member 2)
- PSMD14 (proteasome 26S subunit, non-ATPase 14)
- STC1 (stanniocalcin 1)
- NUP133 (nucleoporin 133)
- SPARC (secreted protein acidic and cysteine rich)
- TSPAN3 (tetraspanin 3)
- DOCK5 (dedicator of cytokinesis 5)
- PFN1 (profilin 1)
- PTX3 (pentraxin 3)
- HBS1L (HBS1 like translational GTPase)
- SLC38A2 (solute carrier family 38 member 2)
- ACKR3 (atypical chemokine receptor 3)
- REEP3 (receptor accessory protein 3)
- S100A16 (S100 calcium binding protein A16)
- RNF169 (ring finger protein 169)
- PPHLN1 (periphilin 1)
- NUFIP2 (nuclear FMR1 interacting protein 2)
- ELF4 (E74 like ETS transcription factor 4)
- SLIT2 (slit guidance ligand 2)
- ARRDC3 (arrestin domain containing 3)
- TASOR (transcription activation suppressor)
- ZNF217 (zinc finger protein 217)
- CPXM2 (carboxypeptidase X, M14 family member 2)
- ATF7IP (activating transcription factor 7 interacting protein)
- SEPTIN11 (septin 11)
- ZFAND5 (zinc finger AN1-type containing 5)
- CD44 (CD44 molecule (IN blood group))
- HINT1 (histidine triad nucleotide binding protein 1)
- UBXN7 (UBX domain protein 7)
- SMC1A (structural maintenance of chromosomes 1A)
- CHD9 (chromodomain helicase DNA binding protein 9)
